# interleukin 1, alpha (IL1A)
Organism: Homo sapiens

Receptors in cell-cell communication lists:
IL1R 1/2: listed by Kirouac 2010